Ces2e {ECO:0000312|RGD:621563} (Pyrethroid hydrolase Ces2e, G3V7J5), Rattus norvegicus
============================================================

Lipid metabolism enzyme curated in SwissLipids (SLP:000001985). Curated reactions: 1.

1. all-trans-retinyl palmitate + H2O => hexadecanoate + H+ + all-trans-retinol (RHEA:13934)